RNASEH2B-AS1 (Homo sapiens): relations recorded in Comparative Toxicogenomics Database

RNASEH2B-AS1 is affected by bisphenol A [PMID 31715268].